Reaction: a (5Z,9Z,12Z,15Z)-octadecatetraenoyl-containing glycerolipid (MNXM148742) + 2 Ferricytochrome b5 (MNXM726598) + 2 H2O (WATER) = (9Z,12Z,15Z)-octadecatrienoyl-containing glycerolipid (MNXM15936) + 2 Ferrocytochrome b5 (MNXM726616) + O2 (MNXM735438)
Not balanced or not checked.
Compounds:
- a (5Z,9Z,12Z,15Z)-octadecatetraenoyl-containing glycerolipid (MNXM148742; chebi:88239), C18H27O*, charge 0, SMILES [*]C(=O)CCC/C=C\CC/C=C\C/C=C\C/C=C\CC
- Ferricytochrome b5 (MNXM726598; keggC:C00996)
- H2O (WATER; mnx:WATER), H2O, charge 0, SMILES [H]O[H]
- (9Z,12Z,15Z)-octadecatrienoyl-containing glycerolipid (MNXM15936; chebi:90078), C18H29O*, charge 0, SMILES [*]C(=O)CCCCCCC/C=C\C/C=C\C/C=C\CC
- Ferrocytochrome b5 (MNXM726616; keggC:C00999)
- O2 (MNXM735438; chebi:15379), O2, charge 0, SMILES O=O

The same reaction in each source database:
- KEGG: alpha-Linolenoyl-[glycerolipid] + 2 Ferrocytochrome b5 + Oxygen + 2 H+ <=> Coniferonoyl-[glycerolipid] + 2 Ferricytochrome b5 + 2 H2O

Names: acyl-[glycerolipid],ferrocytochrome b5:oxygen oxidoreductase [omega(9-4),omega(9-5) cis-dehydrogenating]; acyl-lipid omega-(9-4) desaturase
EC numbers: 1.14.19.12 (acyl-lipid omega-(9-4) desaturase)
Source identifiers: KEGG R11645
MetaNetX MNXR163406
